Text mining of the figure suggests these Homo sapiens genes: GPNMB, MTOR, FOXO4

Caption: Schematic illustration highlighting targets of senotherapeutics including senolytics and senomorphics. Senolytics induce apoptosis in senescent cells by targeting key enzymes involved in anti-apoptotic and pro-survival mechanisms, such as tyrosine kinase (TK), p53, B-cell lymphoma-2 (Bcl-2) family proteins, serine/threonine protein kinase (AKT), phosphatidylinositol 3-kinase (PI3K) and forkhead box O protein (FOXO). Dasatinib is a TK inhibitor able to inhibit cell proliferation and induce apoptosis. (Figure 3) Quercetin is a flavonoid, which interacts with a PI3K isoform and Bcl-2 family members. Glycoprotein nonmetastatic melanoma protein B (GPNMB) and urokinase-type plasminogen activator receptor (uPAR) are seno-antigens broadly expressed on senescent cells. Peptide vaccination against GPNMB and CAR-T cells directed against uPAR can remove senescent cells. Senomorphics suppress SASP cell function by neutralizing SASP components or by interacting with their transcriptional regulators. Rapamycin inhibits the mammalian target of rapamycin (mTOR) signaling and decreases nuclear factor kappa B (NF-κB) activity to reduce interleukin 1α (IL-1α) production. Metformin and statins inhibit the mTOR signaling pathway. Aspirin increases nitric oxide synthesis and decreases oxidative stress, consequently up-regulates telomerase activity. Angiotensin-converting-enzyme inhibitors (ACEIs) and angiotensin II receptor blockers (ARBs, formally AT1R blockers) prevent telomeric and non-telomeric deoxyribonucleic acid (DNA) damage of angiotensin II through reactive oxygen species (ROS) mediated oxidative stress. Resveratrol activates sirtuins that regulate cellular senescence via targeting NF-κB transcription factors. Cytokine targeting therapy includes Xilonix, which is a monoclonal antibody specifically targeting IL-1α; canakinumab, which is a selective monoclonal antibody against interleukin 1β (IL-1β); anakinra, which is an IL-1 receptor antagonist; and tocilizumab, which is a monoclonal antibody against IL-6 receptor. Colchicine exerts broad anti-inflammatory effects, such as inhibition of IL-1 release. Methotrexate inhibits the p38/mitogen-activated protein kinase (p38/MAPK) pathway, however, it did not prove beneficial in patients with cardiovascular disease. NADPH oxidase: nicotinamide adenine dinucleotide oxidase, Na-K ATPase: sodium-potassium adenosine triphosphatase, JAK: Janus kinase, STAT: signal transducer and activator of transcription
Paper: Cells in Atherosclerosis: Focus on Cellular Senescence from Basic Science to Clinical Practice. Andrea Ágnes Molnár, et al. Int J Mol Sci. 2023 Dec;24(24). PMC10743093, F3
Pathway figure: Schematic illustration highlighting targets of senotherapeutics including senolytics and senomorphics
